Compound: 9-Methyl-(4E,8E)-sphinga-4,8-dienine ceramide
KEGG compound C21165
Also called: (E,E)-9-Methylsphinga-4,8-dienine ceramide

[Properties]
* Formula: C20H36NO3R

[Reactions]
* S-Adenosyl-L-methionine + (4E,8E)-Sphinga-4,8-dienine ceramide <=> S-Adenosyl-L-homocysteine + 9-Methyl-(4E,8E)-sphinga-4,8-dienine ceramide (R11193, EC 2.1.1.317)

[Comment]
* Generic compound in reaction hierarchy

[Cross-references]
* PubChem: 313369425
